Possible Homo sapiens genes, matched automatically to the figure's text: FH, ADSL, SUCNR1, MFF, CAT

Caption: Formation pathway and mechanism of action of succinate. When metabolic remodelling occurs in CVDs, the metabolic intermediate product succinate accumulates abnormally. Accumulated succinate undergoes a series of reactions both inside and outside cells, promoting the occurrence of disease
Paper: The role and therapeutic potential of succinate and succinylation in cardiovascular diseases. Wenyan Liu, et al. Clin Epigenetics. 2026;18(NA). PMC13200472, F2
Pathway figure: Formation pathway and mechanism of action of succinate
